Fluxofenim
KEGG compound C18735

## Properties
  Formula: C12H11ClF3NO3
  Exact mass: 309.0380
  Mol weight: 309.67

## Classification
  Pesticides > Pesticides > Herbicides > Others

## Cross-references
  CAS: 88485-37-4
  PubChem: 124489409
